Defective ABCB11 causes PFIC2 and BRIC2

Organism: Homo sapiens
Source: Reactome R-HSA-5678520

Part of: ABC transporter disorders

The bile salt export pump ABCB11 mediates the release of bile salts from liver cells into bile. Defects in ABCB11 can cause two clinically distinct forms of cholestasis; progressive familial intrahepatic cholestasis 2 (PFIC2; MIM:601847) and benign recurrent intrahepatic cholestasis 2 (BRIC2; MIM:605479). Cholestasis is characterized by the retention of bile acids or salts. Bile acids can damage hepatocytes and bile duct cells leading to inflammation, fibrosis, cirrhosis and eventually carcinogenesis. PFIC2 patients suffer from chronic cholestasis and develop liver fibrosis, cirrhosis and end-stage liver disease before adulthood. BRIC2 patients experience intermittent episodes of cholestasis that resolve spontaneously after weeks or months (Strubbe et al. 2012, Cuperus et al. 2014).
Evidence (PubMed): 24474736, 23402083

Steps:

Reaction 1: Transport (efflux) of bile salts by ABCB11 (bile salt export pump)
The bile salt export pump ABCB11 mediates the release of bile salts from liver cells into bile. Defects in ABCB11 can cause two clinically distinct forms of cholestasis; progressive familial intrahepatic cholestasis 2 (PFIC2; MIM:601847) and benign recurrent intrahepatic cholestasis 2 (BRIC2; MIM:605479). Cholestasis is characterized by the retention of bile acids or salts. Bile acids can damage hepatocytes and bile duct cells leading to inflammation, fibrosis, cirrhosis and eventually carcinogenesis. Mutations causing PFIC2 include R575* and R1057* (Noe et al. 2005). Mutations causing BRIC2 include E297G and R432T (Strautnieks et al. 1998).
Inputs: H2O + bile salts + ATP
Compartment: cytosol
Enzyme or catalyst: ABCB11 mutants [plasma membrane], ABC-type bile acid transporter activity
Where:
  bile salts = any of GCCA, GCDCA, TCCA, TCDCA
  GCCA = glycocholate
  GCDCA = glycochenodeoxycholate
  TCCA = taurocholate
  TCDCA = taurochenodeoxycholic acid
  ABCB11 mutants = any of ABCB11 E297G, ABCB11 R1057*, ABCB11 R432T, ABCB11 R575*
Evidence (PubMed): 16039748, 9806540

Members (1): ABCB11